RANBP10 (RAN binding protein 10)
Signalling relations curated in SPIKE. Organism: Homo sapiens.

Interacts with: MEGF10 (Y2H) [PMID 12421765, 17145710]; CACHD1 (Y2H) [PMID 12421765, 17145710]; RNPS1 (Y2H) [PMID 17145710]; IGSF1 (Y2H) [PMID 12421765, 17145710]; THSD7B (Y2H) [PMID 12421765]; CNTNAP4 (Y2H) [PMID 12421765, 17145710]